csdA L-cysteine desulfurase complex
Organism: Escherichia coli K-12
Complex Portal accession: CPX-2137
Also called: CsdA complex; CsdA L-selenocysteine lyase complex
Assembly: Homodimer

An L-cysteine desulfurase and L-selenocysteine lyase that catalyses the removal of elemental sulfur and selenium atoms from L-cysteine, L-cystine, L-selenocysteine, and L-selenocystine to produce L-alanine, and transiently retains the released sulfur atom on a cysteine residue, in the form of a persulfide. It transfers the sulfur to (a) csdE that increases the cysteine desulfurase activity of csdA (csdA-csdE complex CPX-2138) or to (b) tcdA/csdL where it appears to support the function of TcdA in the generation of cyclic threonylcarbamoyladenosine at position 37 (ct6A37) in tRNAs that read codons beginning with adenine (in vitro). csdA also desulfinates L-cysteine sulfinate, which is the best substrate of the enzyme. csdA functions as a selenium delivery protein in the pathway for the biosynthesis of selenophosphate and participates in Fe/S biogenesis (by recruiting the sufBCD-sufE proteins).

Properties: The csdA fold can be divided into a large region and a small region in which the large region mediates the dimeric interface. The enzymatically essential pyridoxal 5'-phosphate lies between the large and small regions

Gene Ontology: sulfur compound transport (GO:0072348); L-cysteine binding (GO:1902485); selenocysteine catabolic process (GO:0016261); selenocysteine lyase activity (GO:0009000); L-cysteine desulfurase complex (GO:1990221); cysteine desulfurase activity (GO:0031071); L-cysteine catabolic process (GO:0019448)

Components:
pyridoxal 5'-phosphate(2-) (CHEBI:597326)
csdA (Cysteine desulfurase CsdA, UniProt Q46925), 2 copies

EC: 2.8.1.7, 4.4.1.16
Rhea reactions: RHEA:43892, RHEA:11632
PDB structures: 4lw2
Evidence: physical interaction evidence used in manual assertion (ECO:0000353); intact:EBI-8852579
References: PMID 20054882, PMID 23913692